Fibp (MGI:MGI:1926233)
GO-CAM causal activity model. Organism: Mus musculus.

Annotated activities:
- Fibp has fibroblast growth factor binding [sequence orthology: GO_REF:0000008]
Other statements:
- Fibp (located in membrane) [sequence orthology: GO_REF:0000008]
- Fibp (located in nucleus) [sequence orthology: GO_REF:0000008]